COPG2 (coatomer protein complex, subunit gamma 2)
Signalling relations curated in SPIKE. Organism: Homo sapiens.

Interacts with: PHLDA3 (Y2H) [PMID 17145710]; NEK6 (Y2H) [PMID 17145710]; COPB1 (IP) [PMID 16713569]; COPE (IP) [PMID 16189514]; MAGED1 (Y2H) [PMID 17145710, 17353931]